Pathway figure: Wnt signalling pathway
Paper: Investigation of anti-cancer mechanisms by comparative analysis of naked mole rat and rat. Zhiyuan Yang, et al. BMC Syst Biol. 2013;7(Suppl 2):S5-S5. PMC3852044, F4
Automatic matches of the figure's words to Homo sapiens gene names (unchecked): NLK, APC, SKP1, CUL1, SIAH1, ROCK2, RHOA
Automatic matches of the figure's words to Mus musculus gene names (unchecked): Nlk, Em, tp, Apc, Skp1, Cul1, pcp, stm, Rock2, Rhoa

Caption: Wnt signalling pathway. See Figure 2 legend for the definitions of different colours. Some well-studied cancer-related genes such as Lef1, Rhoa and Rac1, were lost in this pathway.
